# tryptamine,NADPH:oxygen oxidoreductase (N-hydroxylating)
KEGG reaction R08604

## Equation
Tryptamine + Oxygen + NADPH <=> N-Hydroxyl-tryptamine + H2O + NADP+

## Compounds
  H2O (C00001, H2O)
  NADPH (C00005, C21H30N7O17P3)
  NADP+ (C00006, C21H29N7O17P3)
  Oxygen (C00007, O2)
  Tryptamine (C00398, C10H12N2)
  N-Hydroxyl-tryptamine (C17203, C10H12N2O)

## Substrate-product pairs
  NADPH / NADP+ (RC00001)
  Tryptamine / N-Hydroxyl-tryptamine (RC00298)

## Pathways
  Tryptophan metabolism (map00380)
  Metabolic pathways (map01100)

## Enzymes
  (EC 1.14.13.-)
